Automatic matches of the figure's words to Homo sapiens gene names (unchecked): CTSL, NLN, TPSAB1, CPS1, CYP21A2, PM20D1, BAS, CSE1L, CTNND1, BCAR1

Caption: Metabolic pathways of terpenes and the related AP2/ERF TFs. This figure illustrates the two core biosynthetic pathways for terpenoids in plants: the MVA pathway in the cytoplasm and the MEP pathway in the plastids. These pathways produce the universal C5 precursors, IPP and DMAPP. Subsequent condensation reactions form geranyl diphosphate (GPP, C10), farnesyl diphosphate (FPP, C15), and geranylgeranyl diphosphate (GGPP, C20), which are the skeletons for monoterpenes, sesquiterpenes, diterpenes, triterpenes, tetraterpenes, and polyterpenes. The green boxes indicate specific AP2/ERF transcription factors that have been experimentally shown to regulate the biosynthesis of the corresponding compounds (e.g., Artemisinin, Ginsenoside, Taxol)
Paper: AP2/ERF transcription factors regulate the biosynthesis of terpenoids, phenolics, and alkaloids in plants. Qin Chen, et al. Hortic Res. 2026 Jan;13(1). PMC12871079, F4
Pathway figure: Metabolic pathways of terpenes and the related AP2/ERF TFs
